A biosynthetic gene cluster
Organism: Streptococcus agalactiae (NCBI taxon 1311)
Biosynthetic class: saccharide
Locus: AF332893.1
Annotation: completeness unknown, quality questionable.

Genes, in cluster order
- cpsIaD (AAL57052.1): CpsIaD
- cpsIaE (AAL57053.1): CpsIaE. predicted role: biosynthetic, additional; domains Bac_transf
- cpsIaF (AAL57054.1): CpsIaF
- cpsIaG (AAL57055.1): CpsIaG. predicted role: biosynthetic, additional; domains Glyco_tran_28_C
- cpsIaH (AAL57056.1): CpsIaH. predicted role: biosynthetic, additional; domains Wzy_C
- cpsIaI (AAL57057.1): CpsIaI. predicted role: biosynthetic, additional; domains Glycos_transf_2
- cpsIaJ (AAL57058.1): CpsIaJ. predicted role: biosynthetic, additional; domains Glycos_transf_2

References: PMID 11773119

This cluster makes capsular polysaccharide (MIBiG BGC0000740).

Compounds
- capsular polysaccharide: C49H82N2O39, 1322.4495 Da; SMILES CC(=O)N[C@@H]1[C@H](C[C@@](O[C@H]1[C@@H]([C@@H](CO)O)O)(C(=O)O)O[C@H]2[C@H]([C@H](O[C@H]([C@@H]2O)O[C@@H]3[C@H](O[C@@H]([C@@H]([C@H]3O)NC(=O)C)OC[C@@H]4[C@H]([C@@H]([C@H]([C@H](O4)O[C@H]5[C@H](O[C@H]([C@@H]([C@H]5O[C@H]6[C@@H]([C@H]([C@@H]([C@H](O6)CO)O)O)O)O)O[C@@H]7[C@H](O[C@H]([C@@H]([C@H]7O)O)O)CO)CO)O)O)O)CO)CO)O)O; database ids pubchem:3083207